Organism: Francisella tularensis subsp. tularensis (strain SCHU S4 / Schu 4)

Member: Glucose-6-phosphate isomerase, gene pgi (FTT_1315c), UniProt Q5NFC4, EC 5.3.1.9
  alpha-D-glucose 6-phosphate = beta-D-fructose 6-phosphate [RHEA:11816]
  Location: Cytoplasm
  Function: Catalyzes the reversible isomerization of glucose-6-phosphate to fructose-6-phosphate.
  Evidence for the pathway: by sequence model
Member: Triosephosphate isomerase, gene tpiA (FTT_0080), UniProt Q5NII7, EC 5.3.1.1
  D-glyceraldehyde 3-phosphate = dihydroxyacetone phosphate [RHEA:18585]
  Location: Cytoplasm
  Function: Involved in the gluconeogenesis. Catalyzes stereospecifically the conversion of dihydroxyacetone phosphate (DHAP) to D-glyceraldehyde-3-phosphate (G3P).
  Evidence for the pathway: by sequence model

Pathway: gluconeogenesis (carbohydrate biosynthesis) in Francisella tularensis subsp. tularensis (strain SCHU S4 / Schu 4).
